# Arginine deiminase (gene ARCA, UniProt Q8DWQ2, HMDBP12531); also called ADI, Arginine dihydrolase, AD

Organism: Streptococcus agalactiae 2603V/R
EC: 3.5.3.6

## Pathways
Arginine biosynthesis (map00220); Biosynthesis of secondary metabolites (map01110); L-arginine degradation via ADI pathway

## Associated metabolites
Carbamoyl

## Gene Ontology
Biological process: arginine catabolic process to ornithine
Cellular component: cytoplasm
Molecular function: arginine deiminase activity

## References
PMID 12200547